L-tryptophan biosynthesis in Phanerodontia chrysosporium (White-rot fungus) (Sporotrichum pruinosum)

Class: Amino-acid biosynthesis

Sub-pathway: L-tryptophan from chorismate
Step 1 of 5: Multifunctional tryptophan biosynthesis protein, gene TRPC, UniProt P25170, EC 4.1.3.27, 4.1.1.48, 5.3.1.24
  N-(5-phospho-beta-D-ribosyl)anthranilate = 1-(2-carboxyphenylamino)-1-deoxy-D-ribulose 5-phosphate [RHEA:21540]
  1-(2-carboxyphenylamino)-1-deoxy-D-ribulose 5-phosphate + H(+) = (1S,2R)-1-C-(indol-3-yl)glycerol 3-phosphate + CO2 + H2O [RHEA:23476]
  chorismate + L-glutamine = anthranilate + pyruvate + L-glutamate + H(+) [RHEA:21732]
Step 3 of 5: Multifunctional tryptophan biosynthesis protein, gene TRPC, UniProt P25170, EC 4.1.3.27, 4.1.1.48, 5.3.1.24
  N-(5-phospho-beta-D-ribosyl)anthranilate = 1-(2-carboxyphenylamino)-1-deoxy-D-ribulose 5-phosphate [RHEA:21540]
  1-(2-carboxyphenylamino)-1-deoxy-D-ribulose 5-phosphate + H(+) = (1S,2R)-1-C-(indol-3-yl)glycerol 3-phosphate + CO2 + H2O [RHEA:23476]
  chorismate + L-glutamine = anthranilate + pyruvate + L-glutamate + H(+) [RHEA:21732]
Step 4 of 5: Multifunctional tryptophan biosynthesis protein, gene TRPC, UniProt P25170, EC 4.1.3.27, 4.1.1.48, 5.3.1.24
  N-(5-phospho-beta-D-ribosyl)anthranilate = 1-(2-carboxyphenylamino)-1-deoxy-D-ribulose 5-phosphate [RHEA:21540]
  1-(2-carboxyphenylamino)-1-deoxy-D-ribulose 5-phosphate + H(+) = (1S,2R)-1-C-(indol-3-yl)glycerol 3-phosphate + CO2 + H2O [RHEA:23476]
  chorismate + L-glutamine = anthranilate + pyruvate + L-glutamate + H(+) [RHEA:21732]
